MNXR168054: reaction in the MetaNetX namespace

Reaction: CMP (MNXM1103302) + H(+) (MNXM1) + ganglioside GM1 (d18:1(4E)/18:0) (MNXM27534) = CMP-N-acetyl-beta-neuraminate (MNXM1103953) + ganglioside GA1 (d18:1(4E)/18:0) (MNXM1370211)
Mass and charge balanced.
Compounds:
- CMP (MNXM1103302; chebi:60377), C9H12N3O8P, charge -2, SMILES NC1=NC(=O)N([C@@H]2O[C@H](COP(=O)([O-])[O-])[C@@H](O)[C@H]2O)C=C1
- H(+) (MNXM1; mnx:PROTON), H, charge 1, SMILES [H+]
- ganglioside GM1 (d18:1(4E)/18:0) (MNXM27534; chebi:73110), C73H130N3O31, charge -1, SMILES CCCCCCCCCCCCC/C=C/[C@@H](O)[C@H](CO[C@@H]1O[C@H](CO)[C@@H](O[C@@H]2O[C@H](CO)[C@H](O[C@@H]3O[C@H](CO)[C@H](O)[C@H](O[C@@H]4O[C@H](CO)[C@H](O)[C@H](O)[C@H]4O)[C@H]3NC(C)=O)[C@H](O[C@]3(C(=O)[O-])C[C@H](O)[C@@H](NC(C)=O)[C@H]([C@H](O)[C@H](O)CO)O3)[C@H]2O)[C@H](O)[C@H]1O)NC(=O)CCCCCCCCCCCCCCCCC
- CMP-N-acetyl-beta-neuraminate (MNXM1103953; chebi:57812), C20H29N4O16P, charge -2, SMILES CC(=O)N[C@H]1[C@H]([C@H](O)[C@H](O)CO)O[C@](OP(=O)([O-])OC[C@H]2O[C@@H](N3C=CC(N)=NC3=O)[C@H](O)[C@@H]2O)(C(=O)[O-])C[C@@H]1O
- ganglioside GA1 (d18:1(4E)/18:0) (MNXM1370211; chebi:78484), C62H114N2O23, charge 0, SMILES CCCCCCCCCCCCC/C=C/[C@@H](O)[C@H](CO[C@@H]1O[C@H](CO)[C@@H](O[C@@H]2O[C@H](CO)[C@H](O[C@@H]3O[C@H](CO)[C@H](O)[C@H](O[C@@H]4O[C@H](CO)[C@H](O)[C@H](O)[C@H]4O)[C@H]3NC(C)=O)[C@H](O)[C@H]2O)[C@H](O)[C@H]1O)NC(=O)CCCCCCCCCCCCCCCCC

The same reaction in each source database:
- Rhea 41784: ganglioside GA1 (d18:1(4E)/18:0) + CMP-N-acetyl-beta-neuraminate = ganglioside GM1 (d18:1(4E)/18:0) + CMP + H(+)
